Pathway figure: Prostanoid Metabolites as Biomarkers in Human Disease
Paper: Prostanoid Metabolites as Biomarkers in Human Disease. Helena Idborg, et al. Metabolites. 2022 Aug;12(8):721. PMC9414732, F1

Caption: Schematic overview of the prostanoid pathway with the major metabolites that can be detected in human plasma or urine, respectively. The individual metabolites are described in detail in the text. Metabolites on a red background are regarded as major plasma metabolites; metabolites on a yellow background are major urinary metabolites. Red arrows indicate reduction, green, blue, or yellow arrows oxidation, and grey arrows non-enzymatic reactions. 1, Cyclooxygenase-1/2 (COX, EC 1.14.99.1); 2, Prostacyclin Synthase (PTGIS, EC 5.3.99.4); 3, Thromboxane A Synthase (TBXAS1, EC 5.3.99.5); 4, Hematopoietic Prostaglandin D Synthase (HPGDS, EC 2.5.1.18); 5, Lipocalin-Type Prostaglandin D Synthase (L-PGDS, EC 5.3.99.2); 6, Microsomal Prostaglandin E Synthase-1 (MPGES1, EC 5.3.99.3); 7, Microsomal Prostaglandin E Synthase-2 (MPGES2, EC 5.3.99.3); 8, Cytosolic Prostaglandin E Synthase (CPGES, EC 5.3.99.3); 9, Prostaglandin F Synthase (PGFS; EC 1.1.1.188); 10, non-enzymatic degradation; 11, albumin-mediated degradation; 12, 11-hydroxy Thromboxane Dehydrogenase (EC 1.2.1.3); 13, 15-hydroxyprostaglandin Dehydrogenase (15-PGDH, EC 1.1.1.141); 14, 15-oxo-prostaglandin Δ13-reductase (EC 1.3.1.48); 15, NADPH-dependent PGD2 11-ketoreductase (EC 1.1.1.188); 16, enzymatic β-oxidation; 17, enzymatic ω-oxidation.
